Organism: Yersinia enterocolitica serotype O:8 / biotype 1B (strain NCTC 13174 / 8081)

Member: Formate--tetrahydrofolate ligase, gene fhs (YE1997), UniProt A1JMA3, EC 6.3.4.3
  (6S)-5,6,7,8-tetrahydrofolate + formate + ATP = (6R)-10-formyltetrahydrofolate + ADP + phosphate [RHEA:20221]
  Evidence for the pathway: by sequence model
Member: Bifunctional protein FolD, gene folD (YE3045), UniProt A1JNX2, EC 1.5.1.5, 3.5.4.9
  (6R)-5,10-methylene-5,6,7,8-tetrahydrofolate + NADP(+) = (6R)-5,10-methenyltetrahydrofolate + NADPH [RHEA:22812]
  (6R)-5,10-methenyltetrahydrofolate + H2O = (6R)-10-formyltetrahydrofolate + H(+) [RHEA:23700]
  Function: Catalyzes the oxidation of 5,10-methylenetetrahydrofolate to 5,10-methenyltetrahydrofolate and then the hydrolysis of 5,10-methenyltetrahydrofolate to 10-formyltetrahydrofolate.
  Evidence for the pathway: by sequence model
Member: Serine hydroxymethyltransferase, gene glyA (YE1047), UniProt A1JKP3, EC 2.1.2.1
  (6R)-5,10-methylene-5,6,7,8-tetrahydrofolate + glycine + H2O = (6S)-5,6,7,8-tetrahydrofolate + L-serine [RHEA:15481]
  Cofactors: pyridoxal 5'-phosphate
  Location: Cytoplasm
  Function: Catalyzes the reversible interconversion of serine and glycine with tetrahydrofolate (THF) serving as the one-carbon carrier. This reaction serves as the major source of one-carbon groups required for the biosynthesis of purines, thymidylate, methionine, and other important biomolecules. Also exhibits THF-independent aldolase activity toward beta-hydroxyamino acids, producing glycine and aldehydes, via a retro-aldol mechanism.
  Evidence for the pathway: by sequence model

Pathway: tetrahydrofolate interconversion (one-carbon metabolism) in Yersinia enterocolitica serotype O:8 / biotype 1B (strain NCTC 13174 / 8081).
